Estazolam
Rattus norvegicus, Comparative Toxicogenomics Database, MeSH D004949

Interactions in context:
- Estazolam inhibits the reaction [TRH protein modified form binds to TRHR protein] (PMID 2845442)
